Cardiac Changes in Parkinson’s Disease: Lessons from Clinical and Experimental Evidence
Cardiac Changes in Parkinson’s Disease: Lessons from Clinical and Experimental Evidence. Lorena Cuenca-Bermejo, et al. Int J Mol Sci. 2021 Dec;22(24):13488. PMC8705692, F1

Brain–heart relationship in Parkinson’s disease. (A) Changes in cardiac sympathetic pathways. The decrease in tyrosine hydroxylase (TH) either at the brain or cardiac level, induces alterations in noradrenaline (NA) metabolism. In PD patients, alpha-synuclein aggregates can be found in the myocardial tissue and in cardiac-related brain regions, such as the locus coeruleus (LC), nucleus of the tractus solitarius (NTS), and the rostro ventrolateral medulla (RVLM). Altogether, these abnormalities in the autonomic system are related to the development of cardiac dysfunction. (B) Schematic representation of the catecholamines’ biosynthetic pathway. Tyrosine hydroxylase (TH), aromatic amino acid decarboxylase (AAAD), dopamine-β-hydroxylase (DBH), phenylethanolamine-N-methyltransferase (PNMT), catechol-O-methyltransferase (COMT), monoamine oxidase (MAO). Chemical structures were obtained from the DrugBank database.

Automatic matches of the figure's words to Homo sapiens gene names (unchecked): TH, COMT, NTS, DBH, PNMT
